A human disease entry

Genes:
- (BCNS1) PTCH1 (patched 1)
- (BCNS2) SUFU (SUFU negative regulator of hedgehog signaling)

Pathways:
- Hedgehog signaling pathway (hsa04340)

Networks:
- HH signaling (nt06501)

Name of this disease: Basal cell nevus syndrome
KEGG disease H00895
Also called: Nevoid basal cell carcinoma syndrome; Gorlin syndrome
Category: Congenital malformation

Basal cell nevus syndrome (BCNS) is a rare autosomal dominant disorder that predisposes to tumor formation especially basal cell carcinomas associated with developmental abnormalities such as odontogenic keratocyst of the mandible, calcification of the falx cerebri, multiple nevi, and skeletal anomalies. The genetic basis of the syndrome is defective hedgehog signaling pathway.

Classification:
- Human diseases in ICD-11 classification > 20 Developmental anomalies > Multiple developmental anomalies or syndromes > LD2D  Phakomatoses or hamartoneoplastic syndromes
- Pathway-based classification of diseases > Signal transduction > nt06501  HH signaling

Cross-references:
- ICD-11: LD2D.4
- MeSH: D001478
- OMIM: 109400 620343

References:
- Bree AF and Shah MR. Consensus statement from the first international colloquium on basal cell nevus syndrome (BCNS). Am J Med Genet A 155A:2091-7 (2011) doi:10.1002/ajmg.a.34128
- Shivaswamy KN et al. Gorlin syndrome or basal cell nevus syndrome (BCNS): A case report. Dermatol Online J 16:6 (2010) doi:10.5070/D39033w6fh
- Go JW et al. Basal cell nevus syndrome showing several histologic types of Basal cell carcinoma. Ann Dermatol 23 Suppl 1:S36-40 (2011) doi:10.5021/ad.2011.23.S1.S36
- Takahashi C et al. Germline PTCH1 mutations in Japanese basal cell nevus syndrome patients. J Hum Genet 54:403-8 (2009) PMID:19557015 [BCNS1]
- Pastorino L et al. Identification of a SUFU germline mutation in a family with Gorlin syndrome. Am J Med Genet A 149A:1539-43 (2009) PMID:19533801 [BCNS2]
